Reaction: H(+) + ATP + 5-Fluorodeoxyuridine diphosphate = ADP + 5-Fluorodeoxyuridine triphosphate
Mass and charge balanced.
Compounds:
- H(+) (MNXM1; mnx:PROTON), H, charge 1, SMILES [H+]
- ATP (MNXM3; chebi:30616), C10H12N5O13P3, charge -4, SMILES NC1=NC=NC2=C1N=CN2[C@@H]1O[C@H](COP(=O)([O-])OP(=O)([O-])OP(=O)([O-])[O-])[C@@H](O)[C@H]1O
- 5-Fluorodeoxyuridine diphosphate (MNXM814679; keggC:C21750), C9H13FN2O11P2, charge 0, SMILES O=C1NC(=O)N([C@H]2C[C@H](O)[C@@H](COP(=O)(O)OP(=O)(O)O)O2)C=C1F
- ADP (MNXM40333; chebi:456216), C10H12N5O10P2, charge -3, SMILES NC1=NC=NC2=C1N=CN2[C@@H]1O[C@H](COP(=O)([O-])OP(=O)([O-])[O-])[C@@H](O)[C@H]1O
- 5-Fluorodeoxyuridine triphosphate (MNXM814680; keggC:C21751), C9H14FN2O14P3, charge 0, SMILES O=C1NC(=O)N([C@H]2C[C@H](O)[C@@H](COP(=O)(O)OP(=O)(O)OP(=O)(O)O)O2)C=C1F

The same reaction in each source database:
- KEGG: ATP + 5-Fluorodeoxyuridine diphosphate <=> ADP + 5-Fluorodeoxyuridine triphosphate

Names: ATP:5-fluorodeoxyuridine-diphosphate phosphotransferase; nucleoside-diphosphate kinase
EC numbers: 2.7.4.6 (nucleoside-diphosphate kinase)
Source identifiers: KEGG R11895
MetaNetX MNXR163526
